Regulon: AraR regulon
Species: Bacteroides vulgatus ATCC 8482
Database: RegPrecise 3
Biological process: Arabinose utilization
Effector: Arabinose
Regulator family: NrtR
Regulator locus tag: BVU_2322
Regulog: AraR - Bacteroidaceae
Regulator type: Transcription factor
Regulation mode: repressor
Size: 6 genes in 1 operons
Method: comparative genomics reconstruction; positions are relative to the first gene's start codon

Regulated operons:
Operon araM-araP-araR-araD-araA-araB
  Sites: AAAGTGTAGGAAATACACTTT at -122 (score 5.2); ATAGTGTTACTTTTACACCAA at -59 (score 5.4)
  araM (BVU_2324): L-arabinose mutarotase
  araP (BVU_2323): Predicted sodium-dependent arabinose transporter, MFS family
  araR (BVU_2322): Transcriptional regulator for arabinose utilization, NrtR family
  araD (BVU_2321): L-ribulose-5-phosphate 4-epimerase (EC 5.1.3.4)
  araA (BVU_2320): L-arabinose isomerase (EC 5.3.1.4)
  araB (BVU_2319): Ribulokinase (EC 2.7.1.16)
